Pathway figure: Interleukin‐25: New perspective and state‐of‐the‐art in cancer prognosis and treatment approaches
Paper: Interleukin‐25: New perspective and state‐of‐the‐art in cancer prognosis and treatment approaches. Arezoo Gowhari Shabgah, et al. Cancer Med. 2021 Aug;10(15):5191-5202. PMC8335817, F1
Candidate Homo sapiens genes, from OCR of the figure and alias matching: TRAF6, IL25, IL17RB, TRADD, STAT3, FADD, EGFR
Candidate Mus musculus genes, from OCR of the figure and alias matching: Il17ra, Traf6, Act1, Il17rb, Tradd, Stat3, Fadd, Egfr

Caption: Signaling pathways involved in IL‐25/IL‐25R signaling. IL‐25 ligation to IL‐17RA/IL‐17RB complex recruits adaptor proteins such as Act1, which mediates signal transduction. Act1 employs TRAF6 protein to induce inflammation via transcription factors NF‐κB and AP‐1. TRADD is another recruited adaptor protein to IL‐25R complex, which mediates apoptosis. Also, this receptor complex mediates cancer cell stemness by inducing MAPK/PI3K pathway. Moreover, IL‐25R overlaps with EGFR signaling pathway via activating JAK2/STAT3
